# (Gal)4 (GlcNAc)6 (LFuc)1 (Man)3 (Neu5Ac)4
KEGG glycan G06345

Properties
* Mass: 3683.4
* Composition: (Gal)4 (GlcNAc)6 (LFuc)1 (Man)3 (Neu5Ac)4

Cross-references
* CCSD
* GlyTouCan: G82801WV
* JCGGDB: JCGG-STR012392
